Proposed metabolic pathway of ginseng and its constituent ginsenosides by gut microbiota
Effects of Red and Fermented Ginseng and Ginsenosides on Allergic Disorders. Myung Joo Han, et al. Biomolecules. 2020 Apr;10(4):634. PMC7226199, F2

The proposed metabolic pathway of ginseng and its constituent ginsenosides by gut microbiota. (A) The fate of orally administered ginseng saponins in vivo. (B) The metabolic pathway of protopanaxadiol-type ginsenosides. (C) The metabolic pathway of protopanaxatriol-type ginsenosides. Solid arrows, potently proceeded; dashed arrows, weakly proceeded.
